# N-Isovaleryl-L-homoserine lactone
KEGG compound C20673

Properties:
* Formula: C9H15NO3
* Exact mass: 185.1052
* Mol weight: 185.22

Reactions:
* 3-Methylbutanoyl-CoA + S-Adenosyl-L-methionine <=> CoA + 5'-Methylthioadenosine + N-Isovaleryl-L-homoserine lactone (R10526, EC 2.3.1.228)

Classification:
* Lipids > FA  Fatty acyls > FA08 Fatty amides > FA0803 Fatty acyl homoserine lactones

Cross-references:
* PubChem: 172232393
* LIPIDMAPS: LMFA08030043
